Reaction: Phosphate + Doxifluridine <-> 5-FU + 5-Deoxy-D-ribose 1-phosphate (SABIO-RK)

Homo sapiens: uridine phosphorylase (EC 2.4.2.3), UPP2 (O95045). Source: Differences in activities and substrate specificity of human and murine pyrimidine nucleoside phosphorylases: implications for chemotherapy with 5-fluoropyrimidines (PMID 8339277).
  Phosphate + Doxifluridine => 5-Deoxy-D-ribose 1-phosphate + 5-FU; tissue liver; rate law Michaelis-Menten; pH 8, 37 °C; Vmax/Km(Doxifluridine) 5.667e-07 l g^-1 s^-1, Km(Doxifluridine) 0.00083 ± 0.000163 M, Vmax 4e-10 ± 4.383e-11 mol s^-1 g^-1, concentration(Doxifluridine) 6e-05 to 0.002 M
Homo sapiens: uridine phosphorylase (EC 2.4.2.3), UPP1 (Q16831). Source: Differences in activities and substrate specificity of human and murine pyrimidine nucleoside phosphorylases: implications for chemotherapy with 5-fluoropyrimidines (PMID 8339277).
  Phosphate + Doxifluridine => 5-FU + 5-Deoxy-D-ribose 1-phosphate; tissue placenta; rate law Michaelis-Menten; pH 8, 37 °C; Vmax 6.167e-10 ± 3.95e-11 mol s^-1 g^-1, Vmax/Km(Doxifluridine) 6.5e-07 l g^-1 s^-1, Km(Doxifluridine) 0.000939 ± 9.6e-05 M, concentration(Doxifluridine) 0.00018 to 0.0015 M
Homo sapiens: thymidine phosphorylase (EC 2.4.2.4), TYMP (P19971). Source: Differences in activities and substrate specificity of human and murine pyrimidine nucleoside phosphorylases: implications for chemotherapy with 5-fluoropyrimidines (PMID 8339277).
  Phosphate + Doxifluridine => 5-FU + 5-Deoxy-D-ribose 1-phosphate; tissue liver; rate law Michaelis-Menten; pH 8, 37 °C; concentration(Doxifluridine) 6e-05 to 0.0005 M, Vmax/Km(Doxifluridine) 4.487e-05 l g^-1 s^-1, Km(Doxifluridine) 0.000198 ± 1.9e-05 M, Vmax 8.883e-09 ± 1.9e-10 mol s^-1 g^-1
  Doxifluridine + Phosphate => 5-Deoxy-D-ribose 1-phosphate + 5-FU; tissue placenta; rate law Michaelis-Menten; pH 8, 37 °C; Vmax/Km(Doxifluridine) 3.9e-06 l g^-1 s^-1, Vmax 7.783e-10 ± 3.817e-11 mol s^-1 g^-1, Km(Doxifluridine) 0.0002 ± 2.1e-05 M, concentration(Doxifluridine) 3e-05 to 0.0005 M
Mus musculus: uridine phosphorylase (EC 2.4.2.3), Upp2 (Q8CGR7). Source: Differences in activities and substrate specificity of human and murine pyrimidine nucleoside phosphorylases: implications for chemotherapy with 5-fluoropyrimidines (PMID 8339277).
  Doxifluridine + Phosphate => 5-FU + 5-Deoxy-D-ribose 1-phosphate; tissue liver; rate law Michaelis-Menten; pH 8, 37 °C; concentration(Doxifluridine) 0.00018 to 0.003 M, Vmax 9.983e-10 ± 6.467e-11 mol s^-1 g^-1, Vmax/Km(Doxifluridine) 5.667e-07 l g^-1 s^-1, Km(Doxifluridine) 0.001749 ± 0.000424 M
Mus musculus: thymidine phosphorylase (EC 2.4.2.4), Tymp (Q99N42). Source: Differences in activities and substrate specificity of human and murine pyrimidine nucleoside phosphorylases: implications for chemotherapy with 5-fluoropyrimidines (PMID 8339277).
  Phosphate + Doxifluridine => 5-FU + 5-Deoxy-D-ribose 1-phosphate; tissue liver; rate law Michaelis-Menten; pH 8, 37 °C; Vmax 3.267e-10 ± 1.783e-11 mol s^-1 g^-1, Km(Doxifluridine) 0.000206 ± 2e-05 M, Vmax/Km(Doxifluridine) 1.583e-06 l g^-1 s^-1, concentration(Doxifluridine) 1e-05 to 0.0005 M